GADD45GIP1: pathway-derived functional interactions
Reactome functional interaction network. Organism: Homo sapiens.

- GADD45GIP1 is acted on by [catalysis, same complex, shared input] AURKAIP1, CHCHD1, DAP3, ERAL1, KGD4, MRPS10, MRPS11, MRPS12, MRPS14, MRPS15, MRPS16, MRPS17, MRPS18A, MRPS18B, MRPS18C, MRPS2, MRPS21, MRPS22, MRPS23, MRPS24, MRPS25, MRPS26, MRPS27, MRPS28, MRPS30, MRPS31, MRPS33, MRPS34, MRPS35, MRPS5, MRPS6, MRPS7, MRPS9, PTCD3.
- GADD45GIP1 is acted on by [catalysis, shared input] MTIF2, MTIF3.
- GADD45GIP1 is functionally linked, without direction, to [same complex, shared input] GFM1, GFM2, MRPL58, MRRF, MTRF1L, TUFM.
- GADD45GIP1 is functionally linked, without direction, to [same complex] MRPL1, MRPL10, MRPL11, MRPL12, MRPL13, MRPL14, MRPL15, MRPL16, MRPL17, MRPL18, MRPL19, MRPL2, MRPL20, MRPL21, MRPL22, MRPL23, MRPL24, MRPL27, MRPL28, MRPL3, MRPL30, MRPL32, MRPL33, MRPL34, MRPL35, MRPL36, MRPL37, MRPL38, MRPL39, MRPL4, MRPL40, MRPL41, MRPL42, MRPL43, MRPL44, MRPL45, MRPL46, MRPL47, MRPL48, MRPL49, MRPL50, MRPL51, MRPL52, MRPL53, MRPL54, MRPL55, MRPL57, MRPL9, OXA1L.